A drug

[Properties]
* Formula: (C26H43O9)2. 2H2O. Ca
* Exact mass: 1074.5651
* Mol weight: 1075.337

[Efficacy]
* Antibacterial, tRNA Ligase inhibitor

[Diseases]
* MRSA infection

[Targets]
* isoleucine tRNA ligase

[Pathways of the targets]
* Aminoacyl-tRNA biosynthesis (ko00970)

The drug described above: Mupirocin calcium (USP)
KEGG drug D02195
Also called: Mupirocin calcium hydrate (JP18); Mupirocin calcium dihydrate; Bactroban (TN)

[Products]
* MUPIROCIN (Alembic Pharmaceuticals) ,

[Classification]
* Anatomical Therapeutic Chemical (ATC) classification > D DERMATOLOGICALS > D06 ANTIBIOTICS AND CHEMOTHERAPEUTICS FOR DERMATOLOGICAL USE > D06A ANTIBIOTICS FOR TOPICAL USE > D06AX Other antibiotics for topical use > D06AX09 Mupirocin
* Anatomical Therapeutic Chemical (ATC) classification > R RESPIRATORY SYSTEM > R01 NASAL PREPARATIONS > R01A DECONGESTANTS AND OTHER NASAL PREPARATIONS FOR TOPICAL USE > R01AX Other nasal preparations > R01AX06 Mupirocin
* USP drug classification > Dermatological Agents > Topical Anti-infectives > Antibacterials, dermatological > Mupirocin
* Therapeutic category of drugs in Japan > 6  Agents against pathologic organisms and parasites > 61  Antibiotics > 611  Acting mainly on gram-positive bacteria > 6119  Others
* Antimicrobials > Antibacterials > Protein biosynthesis inhibitor > Other protein biosynthesis inhibitor
* Drugs listed in the Japanese Pharmacopoeia > Chemicals

[Comment]
* Therapeutic category: 6119
* ATC code: D06AX09 R01AX06
* Chemical structure group: DG00402
* Product (DG00402): D01076<US> D02195<JP/US>

[Cross-references]
* CAS: 115074-43-6
* PubChem: 7849255
* ChEBI: 34858
* LigandBox: D02195
* NIKKAJI: J2.215.415J
